# hsa-miR-29c-3p

Organism: Mus musculus
Source: miRTarBase
Content: experimentally tested microRNA to target interactions; genes are those of the organism named

Repressed targets with strong evidence (4):
- Mmp24 (matrix metallopeptidase 24): Luciferase reporter assay, qRT-PCR; PMID 21305051
- Mmp15 (matrix metallopeptidase 15): Luciferase reporter assay, qRT-PCR, Other; PMID 21305051
- Col6a2 (collagen, type VI, alpha 2): Luciferase reporter assay, qRT-PCR, Other; PMID 21305051
- Ctsk (cathepsin K): Luciferase reporter assay, qRT-PCR, Other; PMID 21305051

Weak evidence from HITS-CLIP聽, PMID 24038734 (2):
Pigs, Tmem127
